MNXR159493: Transport of LysGluGlu, Extracellular

Reaction: PMF [side 1] + Lysyl-Glutamyl-Glutamate [side 1] = PMF [side 2] + Lysyl-Glutamyl-Glutamate [side 2]
Mass and charge balanced. Transport between compartments.

The same reaction in each source database:
- BiGG LYSGLUGLUt (Transport of LysGluGlu, Extracellular): H+ [cytosol] + Lysyl-Glutamyl-Glutamate [cytosol] = H+ [extracellular] + Lysyl-Glutamyl-Glutamate [extracellular]
